Ponatinib Inhibition of BCR-ABL
Source: PathBank, through Pathway Commons. Organism: Homo sapiens.
Genes (18): BAD, BCL2L1, CBL, CDKN1B, CRK, CRKL, GAB2, GRB2, JAK2, MDM2, MTOR, MYC, PIK3R1, RPS6KB1, SKP2, SOS1, STAT5A, TP53
Pathway Commons derived these pairs by rule from the database's reactions. Any PMIDs belong to those reactions, and may not test the pair.

Relations between its molecules:
Found in complexes with one another: CBL, CRK, CRKL, PIK3R1 [PMID 9489702, 9546424, 11071869, 11114738, 11804588].
Found in complexes with one another: GAB2, GRB2, SOS1 [PMID 8112292, 9489702, 9716598, 11071869, 11377828, 11777939 and 6 more].
BAD interacts with BCL2L1 [PMID 7834748, 8929531, 9305851, 9388232, 9389483, 9824152 and 38 more].
CBL interacts with GAB2; GRB2 [PMID 7537740, 7544353, 7592693, 7642581, 7791764, 8083187 and 68 more]; SOS1 [PMID 10025673, 35831314].
CDKN1B interacts with SKP2 [PMID 10559916, 11463388, 11565034, 12042314, 12140288, 12813041 and 29 more].
CRK interacts with GAB2 [PMID 19380743]; GRB2 [PMID 8662907, 8810325, 10962563, 10970810, 11071869, 19380743]; SOS1 [PMID 8810325, 8943292, 11071869, 17474147, 19380743, 25241761 and 3 more].
CRKL interacts with GAB2 [PMID 9660791, 10871282, 11334882, 11466412]; GRB2 [PMID 9461587, 10477741]; SOS1 [PMID 8943292, 9162067, 23397142, 26496610, 32203420, 33961781].
GAB2 interacts with JAK2, STAT5A; PIK3R1 [PMID 9660791, 9885561, 9973481, 10068651, 10849428, 10871282 and 13 more].
GRB2 interacts with JAK2 [PMID 7500025, 8536716, 8950973, 17474147]; PIK3R1 [PMID 7544353, 7642581, 7737969, 7759531, 7791764, 8621719 and 16 more]; STAT5A.
JAK2 interacts with MYC, SOS1; STAT5A [PMID 7925280, 9047382, 9575217, 10770492, 34197875].
MDM2 interacts with TP53 [PMID 1614537, 7686617, 7689721, 7926727, 7935455, 8058315 and 512 more].
MTOR interacts with RPS6KB1 [PMID 10567431, 10971657, 11914378, 12150925, 12150926, 12604610 and 17 more].
PIK3R1 interacts with SOS1 [PMID 11071869, 17474147, 25241761, 35831314].
SOS1 interacts with STAT5A.